apicidin F biosynthesis (MetaCyc pathway; reactions matched in BKMS-react)

-  (EC 1.5.1); pyrroline-5-carboxylate reductase (EC 1.5.1.2) [Homo sapiens PYCR1, PYCR2, PYCR3; Mus musculus Pycr1, Pycr2, Pycr3; Saccharomyces cerevisiae S288C PRO3; Escherichia coli K-12 proC; Arabidopsis thaliana PROC1; Bacillus subtilis subsp. subtilis str. 168 proH, proI, proG]: DELTA1-piperideine-6-carboxylate + NADPH = L-pipecolic acid + NADP+
   note: natural substrates
   ids: MetaCyc RXN-16267; BRENDA BS259228,BS461632
- no enzyme assigned: L-lysine = 1-piperideine 6-carboxylate
   note: natural substrates
   ids: MetaCyc RXN-16669
- no enzyme assigned: acetyl-CoA + malonyl-CoA = 2-oxooctanoate
   note: natural substrates
   ids: MetaCyc RXN-16672
- no enzyme assigned: L-2-amino-8-hydroxyoctanoate + dioxygen = L-2-aminooctanedioate + H2O + H+
   note: natural substrates
   ids: MetaCyc RXN-16674
-  (EC 1.14.13): L-tryptophan + dioxygen + NADPH + H+ = 9-N-hydroxy-L-tryptophan + NADP+ + H2O
   note: natural substrates
   ids: MetaCyc RXN-16764
-  (EC 6.3.2): D-pipecolyl-[acp] + L-2-aminooctanedioate + 9-N-methoxy-tryptophan + L-phenylalanine + ATP = apicidin F-[acp] + AMP + diphosphate + H+
   note: natural substrates
   ids: MetaCyc RXN-16675
-  (EC 2.1.1): S-adenosyl-L-methionine + 9-N-hydroxy-L-tryptophan = 9-N-methoxy-tryptophan + S-adenosyl-L-homocysteine + H+
   note: natural substrates
   ids: MetaCyc RXN-16680
-  (EC 6.3.2): L-pipecolate + soluble [acyl-carrier protein] + ATP = D-pipecolyl-[acp] + AMP + diphosphate
   note: natural substrates, generic, protein
   ids: MetaCyc RXN-16682
- no enzyme assigned: 2-oxooctanoate = L-2-amino-8-hydroxyoctanoate
   note: natural substrates
   ids: MetaCyc RXN-16673
-  (EC 6.3.2): apicidin F-[acp] = apicidin F + soluble [acyl-carrier protein]
   note: natural substrates, generic, protein
   ids: MetaCyc RXN-16686
Gene names in square brackets are Swiss-Prot proteins with that EC number.